EC 4.1.2.10: (R)-mandelonitrile lyase

Reaction catalysed:
- (R)-mandelonitrile = benzaldehyde + hydrogen cyanide
Other names: (R)-oxynitrilase; D-oxynitrilase; hydroxynitrile lyase; mandelonitrile benzaldehyde-lyase
Comments:
- A variety of enzymes from different sources and with different properties.
- Some are flavoproteins, others are not.
- Active toward a number of aromatic and aliphatic hydroxynitriles (cyanohydrins).
Class: Lyases (EC 4.-.-.-) > Carbon-carbon lyases (EC 4.1.-.-) > Aldehyde-lyases (EC 4.1.2.-)
Rhea reactions: (R)-mandelonitrile = benzaldehyde + hydrogen cyanide (RHEA:18313)
Cofactors recorded on its proteins: FAD (7), Mn(2+) (1)

Swiss-Prot proteins (9 in 4 organisms):
- Arabidopsis thaliana (Mouse-ear cress): HNL (Q9LFT6), At1g73050 (Q9SSM2)
- Granulicella tundricola (strain ATCC BAA-1859 / DSM 23138 / MP5ACTX9): AciX9_0562 (E8WYN5)
- Prunus dulcis (Almond) (Amygdalus dulcis): MDL1 (O24243), MDL2 (Q945K2)
- Prunus serotina (Black cherry): MDL1 (P52706), MDL2 (O50048), MDL3 (P52707), MDL4 (O82784)
